L-firefly luciferyl-CoA (cpd35034) in ModelSEED biochemistry

formula C32H38N9O18P3S3, charge -4, mass 1025.803; SMILES CC(C)(COP(=O)([O-])OP(=O)([O-])OC[C@H]1O[C@@H](n2cnc3c(N)ncnc32)[C@H](O)[C@@H]1OP(=O)([O-])[O-])[C@@H](O)C(=O)NCCC(=O)NCCSC(=O)[C@@H]1CSC(c2nc3ccc(O)cc3s2)=N1; InChIKey UIZNKBFSRZHFMA-UMHTZZNJSA-J

Synonyms: (R)-4,5-dihydro-2-(6-hydroxy-1,3-benzothiazol-2-yl)thiazole-4-carboxyl-CoA; L-photinus luciferyl-CoA

MetaCyc CPD-20207; ChEBI 138328

Formed in:
- CoA + (L-firefly luciferyl)adenylate => AMP + H+ + L-firefly luciferyl-CoA (rxn42909)
- ATP + CoA + (4R)-2-(6-hydroxy-1,3-benzothiazol-2-yl)-4,5-dihydro-1,3-thiazole-4-carboxylate <=> PPi + AMP + L-firefly luciferyl-CoA (rxn43874, EC 6.2.1.52)
- D-firefly luciferyl-CoA <=> L-firefly luciferyl-CoA (rxn44346, EC 5.1.99.M3)